STARD10
Type: protein
Organism: Homo sapiens
Identifier: Q9Y365
Protein name: START domain-containing protein 10

Curated causal relations that act on it:
- CSNK2A1 (Casein kinase II subunit alpha) down-regulates STARD10 by phosphorylation at Ser284 (GGAGGEGsDDDTSLT).
  Evidence (PMID 17561512; Homo sapiens, HEK-293T cell): Interestingly, hypotonic extracts prepared from hek293t cells expressing the serine to alanine mutant exhibited increased lipid transfer activity compared with those from wild-type stard10-expressing cells, suggesting that, in a cellular context, phosphorylation on serine 284 negatively regulates stard10 activity